7-Methyl-3-oxooctanoyl-CoA (cpd02316) in ModelSEED biochemistry

formula C30H46N7O18P3S, charge -4, mass 918.0; SMILES CC(C)CCCC(=O)CC(=O)SCCNC(=O)CCNC(=O)[C@H](O)C(C)(C)COP(=O)([O-])OP(=O)([O-])OC[C@H]1O[C@@H](n2cnc3c(N)ncnc32)[C@H](O)[C@@H]1OP(=O)([O-])[O-]; InChIKey VAMSVBPIVXQTFY-FUEUKBNZSA-J

Synonyms: [5-[(6-amino-9H-purin-9-yl)]-4-hydroxy-2-[[hydroxy-[hydroxy-[3- hydroxy-2,2-dimethyl-3-[2-[2-(7-methyl-3-oxo-octanoyl) sulfanylethylcarbamoyl]ethylcarbamoyl]propoxy]-phosphinoyl]oxy- phosphinoyl]oxymethyl]tetrahydrofuran-3-yl]oxyphosphonic acid

KEGG C03685; MetaCyc 7-METHYL-3-OXOOCTANOYL-COA

Formed in:
- 2 H+ + 3-Hydroxy-3-(4-methylpent-3-en-1-yl)glutaryl-CoA <=> Acetate + 7-Methyl-3-oxooctanoyl-CoA (rxn06638)
Consumed in:
- Acetate + 7-Methyl-3-oxooctanoyl-CoA => H2O + 3-Hydroxy-3-(4-methylpent-3-en-1-yl)glutaryl-CoA (rxn02987, EC 4.1.3.26)